GFP (cpd36780) in ModelSEED biochemistry

Synonyms: a ground state green fluorescent protein

MetaCyc GFP

Formed in:
- Excited-GFP <=> hn + GFP (rxn46486)
Consumed in:
- GFP + Excited-blue-fluorescent-proteins <=> BFP (rxn40735)
- H+ + GFP + CPD-20235 <=> Coelenteramides (rxn47467)